CHD1 and CHD2 subfamily

Organism: Homo sapiens
Source: Reactome R-HSA-9943411

Parent pathway: CHD chromatin remodelers

CHD subfamily I members CHD1 and CHD2 act as monomeric ATP-dependent chromatin remodellers (reviewed in Alendar and Berns, 2021; Clapier et al, 2017). Human CHD1 and CHD2 are characterized by the presence of double chromodomains at the N-terminal, and central SNF2 helicase ATPase domain, and a C-terminal SANT-SLIDE DNA binding domain (reviewed in Alendar and Berns, 2021; Li et al, 2023). They are 60% identical and 80% similar at the amino acid level (Liu et al, 2015) but have significantly divergent C-terminal regions that may contribute to different functions. Both proteins have been shown to bind to H3K4me3, albeit with different affinities (Sims et al, 2005; Sims et al, 2007; Flanagan et al 2007; Flanagan et al, 2005) and to possess in vitro and in vivo ATP-dependent chromatin remodelling activity (Luijsterberg et al, 2016, Tran et al, 2000; reviewed in Alendar and Berns, 2021; Li et al, 2023). Both proteins are associated with transcriptionally active regions of the genome and may play a role in histone H3.3 deposition (Harada et al, 2012; Konev et al, 2007; reviewed in Alendar and Berns, 2021).
Evidence (PubMed): 16263726, 34725129, 26895424, 22569126, 17433364, 36776288, 25384982, 18042460, 16372014, 17717186, 10811623

Steps in order:

Reaction 1: CHD2 and MYOD heterodimer bind the MYOG gene
CHD2 interacts with the BHLH transcription factor MYOD and binds to elements in the promoters of myogenic genes such as MYOG as assessed by ChIP and co-immunoprecipitation (Harada et al, 2012). MYOD-dependent recruitment of CHD2 appears to mark myogenic genes for transcriptional activation through the deposition of H3.3 nucleosomes, consistent with other studies with CHD1 and CHD2 (Harada et al, 2012; Siggens et al, 2015; Konev et al, 2007; reviewed in Esteves de Lima and Relaix, 2021; Harada et al, 2017). Consistent with this, knockdown of CHD2 inhibits myogenic gene expression (Harada et al, 2012).
Inputs: MYOD1 heterodimer + CHD2 + MYOG gene with H3 nucleosome
Outputs: CHD2:MYOD heterodimer:MYOG gene with H3 nucleosome
Location: nucleoplasm
Where:
  MYOD1 heterodimer = complex of phospho-E proteins, MYOD1
  phospho-E proteins = any of p-S139-TCF3, TCF4, TCF12
  p-S139-TCF3: with O-phospho-L-serine at 139
  MYOG gene with H3 nucleosome = complex of MYOG gene, Nucleosome (Replicative, Deacetylated)
  Nucleosome (Replicative, Deacetylated) = complex of 2 HIST1H4 (H4C1), 2 Histone H2B, 2 Replicative histone H3, 2 Histone H2A
  Histone H2B = any of HIST1H2BK, HIST3H2BB, HIST1H2BA (H2BC1), HIST1H2BC (H2BC4), HIST1H2BD (H2BC5), HIST1H2BL, HIST1H2BN, HIST1H2BM, HIST1H2BB (H2BC3), HIST1H2BH (H2BC9), HIST1H2BO, HIST2H2BE, HIST1H2BJ, H2BFS (H2BC12L)
  Replicative histone H3 = any of HIST1H3A (H3C1), HIST2H3A (H3C15)
  Histone H2A = any of Histone H2A-Bbd (H2AB1), HIST1H2AB (H2AC4), HIST1H2AJ, HIST1H2AD (H2AC7), HIST1H2AC (H2AC6), HIST2H2AA3, HIST2H2AC, H2AFJ (H2AJ), H2AFV (H2AZ2), H2AFX (H2AX)
  CHD2:MYOD heterodimer:MYOG gene with H3 nucleosome = complex of MYOD1 heterodimer, CHD2, Nucleosome (Replicative, Deacetylated)
Evidence (PubMed): 22569126, 29079444, 25621013, 34884532, 17717186
Followed by: step 3, step 2

Reaction 2: CHD2-dependent H3.3 deposition at MYOG gene
CHD2 and MYOD are required for the expression of MYOG and other myogenic genes during muscle cell differentiation (Harada et al, 2012; Kikani et al, 2016; reviewed in Esteves de Lima and Relaix, 2021). Activation of gene expression is dependent on CHD2-mediated deposition of histone H3.3, a marker associated with transcriptionally active genomic regions and often co-occurring with H3K4me3 marks (Harada et al, 2012; Wirbelauer et al, 2005; Ng and Gurdon, 2008; Goldberg et al, 2010). The CHD2-dependent deposition of H3.3 is consistent with previously studied roles for CHD1 and CHD2 in regulating H3.3 biology in other species (Siggens et al, 2015; Korev et al, 2007). The chromatin remodelling activity of CHD2 is dependent on the presence of ATP and on a functional CHD2 ATPase domain (Liu et al, 2015).
Inputs: 2 H3F3A (H3-3A) + CHD2:MYOD heterodimer:MYOG gene with H3 nucleosome + ATP + H2O
Outputs: ADP + 2 Replicative histone H3 + CHD2:MYOD heterodimer: MYOG gene with H3.3 nucleosome + H+ + Pi
Location: nucleoplasm
Catalysed by: CHD2:MYOD heterodimer:MYOG gene with H3 nucleosome, ATP hydrolysis activity (active unit: CHD2) (EC 3.6.1.3)
Where:
  CHD2:MYOD heterodimer: MYOG gene with H3.3 nucleosome = complex of MYOD1 heterodimer, CHD2, MYOG gene with H3.3 nucleosome
  MYOG gene with H3.3 nucleosome = complex of Nucleosome (H3F3A), MYOG gene
  Nucleosome (H3F3A) = complex of 2 HIST1H4 (H4C1), 2 H3F3A (H3-3A), 2 Histone H2B, 2 Histone H2A
Evidence (PubMed): 22569126, 20211137, 18418041, 25384982, 34884532, 25621013, 16077006, 27661449, 17717186
Followed by: step 3

Reaction 3: CHD2:MYOD heterodimer dependent MYOG gene expression
MYOG gene expression is dependent on MYOD and CHD2, as well as deposition of H3.3 nucleosomes (Harada et al, 2012; Kikani et al, 2016; reviewed in Esteves de Lima and Relaix, 2021)
Inputs: MYOG gene
Outputs: MYOG
Location: nucleoplasm
Positive regulators: CHD2:MYOD heterodimer: MYOG gene with H3.3 nucleosome (active unit: MYOD1 heterodimer)
Evidence (PubMed): 22569126, 34884532, 27661449

Reaction 4: CHD1 and CHD2 bind H3K4me3 nucleosomes
CHD1 and CHD2 bind to H3K4me3 nucleosomes associated with transcriptionally active regions, although CHD2 binds with significantly lower affinity than CHD1 (Sims et al, 2005; Sims et al, 2007; Flanagan et al, 2005; Flanagan et al, 2007). H3K4me3 binding appears to be mediated at least in part by the N-terminal chromodomains of the proteins (Sims et al, 2005; Sims et al, 2007; Flanagan et al, 2005; Flanagan et al, 2007; Morettini et al, 2011; Kelley et al, 1999). Whether H3K4me3 binding is sufficient for recruitment of CHD to promoters in vivo is not clear; recruitment may instead be mediated by interaction with the RNA polymerase II transcriptional machinery (Siggens et al, 2015). CHD1 and CHD2 have also been associated with transcriptional elongational and splicing factors (Simic et al, 2003; Smolle et al, 2012; Sims et al, 2007; Lee et al, 2017). Studies in Drosophila, yeast, and humans have suggested that CHD1 interacts with Mediator and other chromatin modifying complexes such as FACT (a heterodimer of SSRP1 and SUPT16H in humans), the SAGA and PAF complexes (Kelley et al, 1999; Pray-Grant et al, 2005, Dey et al, 2011).
Inputs: chromatin with H3K4me3 nucleosomes + CHD1,CHD2
Outputs: CHD1,CHD2:H3K4me3 chromatin
Location: nucleoplasm
Where:
  chromatin with H3K4me3 nucleosomes = complex of Nucleosome with H3K4me3, Double Strand DNA
  Nucleosome with H3K4me3 = complex of 2 HIST1H4 (H4C1), 2 Histone H2B, 2 Histone H2A, 2 Histone H3 (H3K4me3)
  Histone H3 (H3K4me3) = any of Me3K5-H3F3A (H3-3A), Me3K5-HIST1H3A (H3C1), Me3K5-HIST2H3A (H3C15)
  Me3K5-H3F3A (H3-3A): with N6,N6,N6-trimethyl-L-lysine at 5
  Me3K5-HIST1H3A (H3C1): with N6,N6,N6-trimethyl-L-lysine at 5
  Me3K5-HIST2H3A (H3C15): with N6,N6,N6-trimethyl-L-lysine at 5
  CHD1,CHD2 = any of CHD1, CHD2
  CHD1,CHD2:H3K4me3 chromatin = complex of chromatin with H3K4me3 nucleosomes, CHD1,CHD2
Evidence (PubMed): 16263726, 17433364, 28460001, 15647753, 25621013, 10199952, 12682017, 18042460, 16372014, 22046413, 21177652, 22922743
Followed by: step 5

Reaction 5: CHD1:H3K4me3 interacts with post-initiation transcription complexes
CHD1 interacts with complexes associated with promoter escape, transcription elongation and splicing, including the FACT and PAF1C complexes and the U2 snRNP complexes (Kelley et al, 1999; Sims et al, 2007; Dey et al, 2011; Simic et al, 2003; Lee et al, 2017; reviewed in Mills et al, 2017; Alendar and Berns, 2021).
Inputs: CHD1:H3K4me3 chromatin + U2 snRNP + FACT complex + PAF1C
Outputs: CHD1:H3K4 nucleosome:FACT complex:U2 snRNP complex:PAF1C complex
Location: nucleoplasm
Where:
  CHD1:H3K4me3 chromatin = complex of CHD1, chromatin with H3K4me3 nucleosomes
  U2 snRNP = complex of SNRPA1, RBM17, SF3A, PUF60, SMNDC1, U2 Sm core complex, CHERP, U2 snRNA (X59360), SF3B, U2SURP, DDX46, DHX15, SNRPB2, PHF5A
  SF3A = complex of SF3A1, SF3A2, SF3A3
  U2 Sm core complex = complex of 2xMe-SNRPD1, SNRPE, SNRPG, Me2-R108,R112-SNRPB,SNRPN, SNRPF, SNRPD2, 2xMe-SNRPD3
  2xMe-SNRPD1: with 2 x monomethylated residue
  Me2-R108,R112-SNRPB,SNRPN = any of Me2-R108,R112-SNRPB, Me2-R108,R112-SNRPN
  Me2-R108,R112-SNRPB: with symmetric dimethyl-L-arginine at 108, symmetric dimethyl-L-arginine at 112
  Me2-R108,R112-SNRPN: with symmetric dimethyl-L-arginine at 108, symmetric dimethyl-L-arginine at 112
  2xMe-SNRPD3: with 2 x monomethylated residue
  SF3B = complex of SF3B3, SF3B6, SF3B5, SF3B2, DDX42, SF3B4, SF3B1
  FACT complex = complex of SUPT16H, SSRP1
  PAF1C = complex of PAF1, RTF1, CDC73, CTR9, WDR61 (SKIC8), LEO1
  CHD1:H3K4 nucleosome:FACT complex:U2 snRNP complex:PAF1C complex = complex of CHD1:H3K4me3 chromatin, U2 snRNP, FACT complex, PAF1C
Evidence (PubMed): 34725129, 28096241, 28460001, 10199952, 12682017, 18042460, 22046413

Participating genes (72): CDC73, CHD1, CHD2, CHERP, CTR9, DDX42, DDX46, DHX15, H2AB1, H2AC14, H2AC18, H2AC20, H2AC4, H2AC6, H2AC7, H2AJ, H2AX, H2AZ2, H2BC1, H2BC11, H2BC12, H2BC12L, H2BC13, H2BC14, H2BC15, H2BC17, H2BC21, H2BC26, H2BC3, H2BC4, H2BC5, H2BC9, H3-3A, H3C1, H3C15, H4C1, LEO1, MYOD1, MYOG, PAF1, PHF5A, PUF60, RBM17, RTF1, SF3A1, SF3A2, SF3A3, SF3B1, SF3B2, SF3B3, SF3B4, SF3B5, SF3B6, SKIC8, SMNDC1, SNRPA1, SNRPB, SNRPB2, SNRPD1, SNRPD2, SNRPD3, SNRPE, SNRPF, SNRPG, SNRPN, SSRP1, SUPT16H, TCF12, TCF3, TCF4, U2SURP, X59360